Source: MetaCyc pathway diagram

Processes:
1. 4 porphobilinogen + H2O => 4 ammonium + preuroporphyrinogen
   catalysed by: HMBS; porphobilinogen deaminase [chloroplast] (needs or is activated by dipyrromethane [chloroplast]) (inhibited by K+ [chloroplast], Hg2+ [chloroplast], ammonia [chloroplast], Zn2+ [chloroplast], 2-bromoporphobilinogen [chloroplast], Co2+ [chloroplast], Na+ [chloroplast], Cd2+ [chloroplast], Ag+ [chloroplast], hydroxylamine [chloroplast]); HemC (needs or is activated by dipyrromethane) (inhibited by sodium tetrahydridoborate, PLP); HemC (inhibited by p-chloromercuribenzoate, N-ethylmaleimide, Hg2+, I2)
2. preuroporphyrinogen => H2O + uroporphyrinogen-III
   catalysed by: uroporphyrinogen III synthase [chloroplast]; uroporphyrinogen III synthase; UROS; HemD; uroporphyrinogen III cosynthetase (inhibited by potassium chloride, sodium sulfate, Mg2+, ammonium chloride, sodium chloride)
3. uroporphyrinogen-III + 4 H+ => coproporphyrinogen III + 4 CO2
   catalysed by: HemE (inhibited by uroporphyrin III, coproporphyrin I, haematoporphyrin IX, uroporphyrin I, N-ethylmaleimide, coproporphyrin III, porphobilinogen, Hg2+, iodoacetamide, Cu2+, phenylglyoxal); uroporphyrinogen decarboxylase; HemE; uroporphyrinogen decarboxylase [chloroplast stroma]; UPD
4. 3 O2 + protoporphyrinogen IX => protoporphyrin IX + 3 hydrogen peroxide
   catalysed by: PPOX (inhibited by acifluorfen); PPO (needs or is activated by FAD [mitochondrial inner membrane]) (inhibited by acifluorfen [mitochondrial inner membrane]); HemJ; HemG; protoporphyrinogen IX oxidase isozyme II [mitochondrion] (inhibited by acifluorfen [mitochondrion])
5. protoporphyrin IX + Fe2+ => ferroheme b + 2 H+
   catalysed by: HemH [membrane] (inhibited by iodoacetamide [membrane], diacetyl [membrane], Hg2+ [membrane], N-ethylmaleimide [membrane], heme b [membrane], copper sulfate [membrane]); YfeX; ferrochelatase; EfeB; HemH
6. coproporphyrinogen III + 2 H+ + O2 => 2 CO2 + protoporphyrinogen IX + 2 H2O
   catalysed by: HemF; coproporphyrinogen III oxidase; HEMF1 [plastid]; HemF (needs or is activated by Mn2+) (inhibited by protoporphyrin IX); coproporphyrinogen-III oxidase
7. a tRNAglu + ATP + glu => AMP + diphosphate + an L-glutamyl-[tRNAGlu]
   catalysed by: GltX; GltX (needs or is activated by Zn2+, Mg2+) (inhibited by 5'-O-[N-(L-glutamyl)-sulfamoyl] adenosine, glutamyl-β-ketophosphonate-adenosine)
8. an L-glutamyl-[tRNAGlu] + H+ + NADPH => NADP+ + (S)-4-amino-5-oxopentanoate + a tRNAglu
   catalysed by: HemA; GluTR; HEMA2
9. (S)-4-amino-5-oxopentanoate => 5-aminolevulinate
   catalysed by: GSA-AM; HemL; HemL (needs or is activated by PLP) (inhibited by carboxymethoxylamine, gabaculine)
10. 2 5-aminolevulinate => 2 H2O + porphobilinogen + H+
   catalysed by: ALADH; HemB (needs or is activated by K+, ammonium, Li+, Rb+) (inhibited by PLP, pyridoxamine, Mg2+, heme b, Mn2+, pyridoxal, protoporphyrin IX, hydrogen cyanide, p-chloromercuribenzoate); HemB; HemB (needs or is activated by Zn2+) (inhibited by Mg2+, o-phenanthroline)

Pathway name: superpathway of heme b biosynthesis from glutamate

Identifier: PWY-5918
